Automatic matches of the figure's words to Homo sapiens gene names (unchecked): ESX1, TLR4, CGAS, TBK1, NOD2, IRF3

Caption: Innate immune signaling pathways that drive type I IFN responses in mycobacteria-infected host cells. During infection, the Mycobacterium tuberculosis ESX-1 secretion system facilitates disruption of the phagosomal membrane contributing to mitochondrial stress and leakage of mycobacterial products into the cytosol. These products include the cyclic dinucleotides cyclic diadenosine monophosphate (c-di-AMP) and cyclic diguanosine monophosphate (c-di-GMP), DNA, and N-glycolylated muramyl dipeptide (MDP). Recognition of cytosolic mitochondrial and mycobacterial DNA by cyclic GMP-AMP synthase (cGAS) initiates formation of the second messenger cyclic-GMP-AMP (cGAMP). cGAMP and bacterial cyclic dinucleotides interact with dimeric STING on the endoplasmic reticulum or the STING-accessory molecule DDX41. STING activation and relocation to the perinuclear Golgi initiates recruitment and activation of TANK-binding kinase 1 (TBK1), and possibly also IKKε. Subsequent activation and nuclear translocation of the functionally active dimeric transcription factors interferon regulatory factor (IRF)3 and NF-κB drives expression of type I IFNs. cGAMP may also access uninfected cells via gap junctions, triggering STING activation and type I IFN expression in bystander cells. MDP is recognized by NOD2, which leads to RIP2-mediated activation of TBK1, culminating in IRF5 dimerization and nuclear translocation. M. tuberculosis isolate BTB 02-171 induces type I IFN expression dependent on TLR4. It is inferred that the induction pathway is similar to the known toll-like receptor (TLR)4 endosomal signaling pathway. However, this awaits experimental confirmation. Mycobacterium bovis Bacillus Calmette–Guérin (BCG) lacks ESX-1, yet, can elicit type I IFN expression. Cyclic dinucleotide-mediated STING activation independent of ESX-1 has been described.
Paper: Type I Interferons in the Pathogenesis of Tuberculosis: Molecular Drivers and Immunological Consequences. Meg L. Donovan, et al. Front Immunol. 2017;8:1633. PMC5711827, F1
Pathway figure: Innate immune signaling pathways that drive type I IFN responses in mycobacteria-infected host cells
